Curated chemical-gene interactions, Comparative Toxicogenomics Database (part 9 of 12)
Organism: Homo sapiens

- [the compound results in increased abundance of Air Pollutants] which results in decreased expression of PARN mRNA (PMID 38245732)
- 3-aminobenzamide inhibits the reaction [the compound analog results in increased activity of PARP1 protein] (PMID 11217149)
- Phytic Acid inhibits the reaction [the compound analog results in increased activity of PARP1 protein] (PMID 11217149)
- [the compound analog co-treated with Asbestos, Amosite] results in increased activity of PARP1 protein (PMID 11217149)
- [[Coal results in increased abundance of the compound] which results in increased abundance of Air Pollutants] which results in decreased expression of PAWR mRNA (PMID 26468118)
- [[Coal results in increased abundance of the compound] which results in increased abundance of Air Pollutants] which results in increased expression of PAX5 mRNA (PMID 26468118)
- Decitabine inhibits the reaction [the compound results in decreased expression of PBX1 mRNA] (PMID 21095227)
- [the compound results in increased abundance of Air Pollutants] which results in increased expression of PCDHGA5 mRNA (PMID 38245732)
- [the compound results in increased abundance of Air Pollutants] which results in increased expression of PCM1 mRNA (PMID 38245732)
- [the compound results in increased abundance of Air Pollutants] which results in increased expression of PCNX3 mRNA (PMID 38245732)
- [[Coal results in increased abundance of the compound] which results in increased abundance of Air Pollutants] which results in decreased expression of PCNX4 mRNA (PMID 26468118)
- Decitabine inhibits the reaction [the compound results in decreased expression of PCSK6 mRNA] (PMID 21095227)
- [the compound results in increased abundance of Air Pollutants] which results in increased expression of PCYT2 mRNA (PMID 38245732)
- [the compound results in increased abundance of Air Pollutants] which results in decreased expression of PDCD10 mRNA (PMID 38245732)
- [the compound results in increased abundance of Air Pollutants] which results in increased expression of PDCL mRNA (PMID 38245732)
- [[Coal results in increased abundance of the compound] which results in increased abundance of Air Pollutants] which results in decreased expression of PDHX mRNA (PMID 26468118)
- [the compound results in increased abundance of Air Pollutants] which results in decreased expression of PDHX mRNA (PMID 38245732)
- [the compound results in increased abundance of Air Pollutants] which results in decreased expression of PDZK1IP1 mRNA (PMID 38245732)
- [the compound results in increased abundance of Air Pollutants] which results in decreased expression of PELI2 mRNA (PMID 38245732)
- [the compound results in increased abundance of Air Pollutants] which results in increased expression of PER2 mRNA (PMID 38245732)
- [[Coal results in increased abundance of the compound] which results in increased abundance of Air Pollutants] which results in decreased expression of PER3 mRNA (PMID 26468118)
- [the compound results in increased abundance of Air Pollutants] which results in increased expression of PES1 mRNA (PMID 38245732)
- [the compound results in increased abundance of Air Pollutants] which results in increased expression of PEX14 mRNA (PMID 38245732)
- [[Coal results in increased abundance of the compound] which results in increased abundance of Air Pollutants] which results in decreased expression of PEX2 mRNA (PMID 26468118)
- [the compound results in increased abundance of Air Pollutants] which results in decreased expression of PFDN4 mRNA (PMID 38245732)
- [the compound results in increased abundance of Air Pollutants] which results in increased expression of PFKL mRNA (PMID 38245732)
- [the compound results in increased abundance of Air Pollutants] which results in decreased expression of PGLS mRNA (PMID 38245732)
- [the compound results in increased abundance of Air Pollutants] which results in decreased expression of PHACTR2 mRNA (PMID 38245732)
- Decitabine inhibits the reaction [the compound results in decreased expression of PHF11 mRNA] (PMID 21095227)
- [[Coal results in increased abundance of the compound] which results in increased abundance of Air Pollutants] which results in decreased expression of PHF6 mRNA (PMID 26468118)
- [[Coal results in increased abundance of the compound] which results in increased abundance of Air Pollutants] which results in decreased expression of PHTF2 mRNA (PMID 26468118)
- [the compound results in increased abundance of Air Pollutants] which results in decreased expression of PI3 mRNA (PMID 38245732)
- [the compound results in increased abundance of Air Pollutants] which results in increased expression of PIERCE1 mRNA (PMID 38245732)
- [the compound results in increased abundance of Air Pollutants] which results in decreased expression of PIEZO1 mRNA (PMID 38245732)
- [[Coal results in increased abundance of the compound] which results in increased abundance of Air Pollutants] which results in decreased expression of PIGU mRNA (PMID 26468118)
- [the compound results in increased abundance of Air Pollutants] which results in increased expression of PIH1D2 mRNA (PMID 38245732)
- Decitabine inhibits the reaction [the compound results in decreased expression of PIK3C2A mRNA] (PMID 21095227)
- [the compound results in increased abundance of Air Pollutants] which results in increased expression of PIK3R2 mRNA (PMID 38245732)
- [the compound results in increased abundance of Air Pollutants] which results in decreased expression of PIP4P2 mRNA (PMID 38245732)
- [[Coal results in increased abundance of the compound] which results in increased abundance of Air Pollutants] which results in decreased expression of PIR mRNA (PMID 26468118)
- [[Coal results in increased abundance of the compound] which results in increased abundance of Air Pollutants] which results in decreased expression of PITHD1 mRNA (PMID 26468118)
- [the compound results in increased abundance of Air Pollutants] which results in increased expression of PITPNM1 mRNA (PMID 38245732)
- [the compound results in increased abundance of Air Pollutants] which results in decreased expression of PKD2 mRNA (PMID 38245732)
- [the compound results in increased abundance of Air Pollutants] which results in increased expression of PKIG mRNA (PMID 38245732)
- [the compound results in increased abundance of Air Pollutants] which results in increased expression of PKM mRNA (PMID 38245732)
- [the compound results in increased abundance of Air Pollutants] which results in increased expression of PKP3 mRNA (PMID 38245732)
- [the compound results in increased abundance of Air Pollutants] which results in decreased expression of PKP4 mRNA (PMID 38245732)
- [[Coal results in increased abundance of the compound] which results in increased abundance of Air Pollutants] which results in decreased expression of PLA2G4A mRNA (PMID 26468118)
- [the compound results in increased abundance of Air Pollutants] which results in decreased expression of PLAAT4 mRNA (PMID 38245732)
- [the compound results in increased abundance of Air Pollutants] which results in increased expression of PLAT mRNA (PMID 38245732)
- [the compound results in increased abundance of Air Pollutants] which results in increased expression of PLCB4 mRNA (PMID 38245732)
- [the compound results in increased abundance of Air Pollutants] which results in increased expression of PLD3 mRNA (PMID 38245732)
- [the compound results in increased abundance of Air Pollutants] which affects the expression of PLEC mRNA (PMID 38245732)
- [[Coal results in increased abundance of the compound] which results in increased abundance of Air Pollutants] which results in increased expression of PLEK mRNA (PMID 26468118)
- [the compound results in increased abundance of Air Pollutants] which results in decreased expression of PLEKHA2 mRNA (PMID 38245732)
- [the compound results in increased abundance of Air Pollutants] which results in increased expression of PLEKHB1 mRNA (PMID 38245732)
- [[Coal results in increased abundance of the compound] which results in increased abundance of Air Pollutants] which results in decreased expression of PLEKHF2 mRNA (PMID 26468118)
- [the compound results in increased abundance of Air Pollutants] which affects the expression of PLEKHN1 mRNA (PMID 38245732)
- [the compound results in increased abundance of Air Pollutants] which results in decreased expression of PLXDC2 mRNA (PMID 38245732)
- [the compound results in increased abundance of Air Pollutants] which results in decreased expression of PMAIP1 mRNA (PMID 38245732)
- [the compound results in increased abundance of Air Pollutants] which results in decreased expression of PMEPA1 mRNA (PMID 38245732)
- [the compound results in increased abundance of Air Pollutants] which results in increased expression of PMVK mRNA (PMID 38245732)
- [the compound results in increased abundance of Air Pollutants] which results in increased expression of PNCK mRNA (PMID 38245732)
- [the compound results in increased abundance of Air Pollutants] which results in increased expression of PNMA1 mRNA (PMID 38245732)
- Decitabine inhibits the reaction [the compound results in decreased expression of PNMA2 mRNA] (PMID 21095227)
- [the compound results in increased abundance of Air Pollutants] which results in decreased expression of POFUT2 mRNA (PMID 38245732)
- [the compound results in increased abundance of Air Pollutants] which results in increased expression of POGLUT3 mRNA (PMID 38245732)
- [the compound results in increased abundance of Air Pollutants] which results in decreased expression of POLR1D mRNA (PMID 38245732)
- [the compound results in increased abundance of Air Pollutants] which results in decreased expression of POLR1H mRNA (PMID 38245732)
- [the compound results in increased abundance of Air Pollutants] which results in increased expression of POLR2I mRNA (PMID 38245732)
- [the compound results in increased abundance of Air Pollutants] which results in decreased expression of POLR3G mRNA (PMID 38245732)
- [[Coal results in increased abundance of the compound] which results in increased abundance of Air Pollutants] which results in increased expression of POMGNT2 mRNA (PMID 26468118)
- PON1 protein polymorphism affects the susceptibility to the compound (PMID 22205545)
- [the compound results in increased abundance of Air Pollutants] which results in decreased expression of POU2F1 mRNA (PMID 38245732)
- [the compound results in increased abundance of Air Pollutants] which results in decreased expression of PPDPF mRNA (PMID 38245732)
- [the compound results in increased abundance of Air Pollutants] which results in increased expression of PPIL6 mRNA (PMID 38245732)
- [the compound results in increased abundance of Air Pollutants] which results in decreased expression of PPM1H mRNA (PMID 38245732)
- [[Coal results in increased abundance of the compound] which results in increased abundance of Air Pollutants] which results in decreased expression of PPM1L mRNA (PMID 26468118)
- [the compound results in increased abundance of Air Pollutants] which results in increased expression of PPOX mRNA (PMID 38245732)
- [the compound results in increased abundance of Air Pollutants] which results in decreased expression of PPP1CB mRNA (PMID 38245732)
- [the compound results in increased abundance of Air Pollutants] which results in increased expression of PPP1R15A mRNA (PMID 38245732)
- [the compound results in increased abundance of Air Pollutants] which results in increased expression of PPP1R16A mRNA (PMID 38245732)
- [[Coal results in increased abundance of the compound] which results in increased abundance of Air Pollutants] which results in increased expression of PPP1R1A mRNA (PMID 26468118)
- [the compound results in increased abundance of Air Pollutants] which results in increased expression of PPP1R35 mRNA (PMID 38245732)
- [[Coal results in increased abundance of the compound] which results in increased abundance of Air Pollutants] which results in increased expression of PPP1R42 mRNA (PMID 26468118)
- [the compound results in increased abundance of Air Pollutants] which results in increased expression of PPP1R42 mRNA (PMID 38245732)
- [the compound results in increased abundance of Air Pollutants] which results in decreased expression of PPP1R9B mRNA (PMID 38245732)
- [the compound results in increased abundance of Air Pollutants] which results in decreased expression of PPP2CB mRNA (PMID 38245732)
- [the compound results in increased abundance of Air Pollutants] which results in increased expression of PPP2R1A mRNA (PMID 38245732)
- [[Coal results in increased abundance of the compound] which results in increased abundance of Air Pollutants] which results in decreased expression of PPP2R3A mRNA (PMID 26468118)
- [[Coal results in increased abundance of the compound] which results in increased abundance of Air Pollutants] which results in decreased expression of PPP3CC mRNA (PMID 26468118)
- [the compound results in increased abundance of Air Pollutants] which results in increased expression of PQBP1 mRNA (PMID 38245732)
- [the compound results in increased abundance of Air Pollutants] which results in decreased expression of PRELID1 mRNA (PMID 38245732)
- [the compound results in increased abundance of Air Pollutants] which results in decreased expression of PRKAR2B mRNA (PMID 38245732)
- the compound analog results in increased activity of and affects the localization of PRKCA protein (PMID 19394402)
- [the compound results in increased abundance of Air Pollutants] which results in increased expression of PRKRA mRNA (PMID 38245732)
- [the compound results in increased abundance of Air Pollutants] which results in increased expression of PRODH mRNA (PMID 38245732)
- Decitabine inhibits the reaction [the compound results in decreased expression of PROX1 mRNA] (PMID 21095227)
- [the compound results in increased abundance of Air Pollutants] which results in increased expression of PRR15 mRNA (PMID 38245732)
- [the compound results in increased abundance of Air Pollutants] which results in increased expression of PRR29 mRNA (PMID 38245732)
- [the compound results in increased abundance of Air Pollutants] which results in increased expression of PRR4 mRNA (PMID 38245732)
- [the compound results in increased abundance of Air Pollutants] which results in decreased expression of PRRC2A mRNA (PMID 38245732)
- the compound promotes the reaction [SCT protein results in increased secretion of PRSS1 protein] (PMID 6156949)
- [the compound results in increased abundance of Air Pollutants] which results in decreased expression of PRSS12 mRNA (PMID 38245732)
- [the compound results in increased abundance of Air Pollutants] which results in decreased expression of PRXL2B mRNA (PMID 38245732)
- [the compound results in increased abundance of Air Pollutants] which results in increased expression of PSENEN mRNA (PMID 38245732)
- Decitabine inhibits the reaction [the compound results in decreased expression of PSG3 mRNA] (PMID 21095227)
- [the compound results in increased abundance of Air Pollutants] which results in decreased expression of PSMA6 mRNA (PMID 38245732)
- [the compound results in increased abundance of Air Pollutants] which results in increased expression of PSMA7 mRNA (PMID 38245732)
- [the compound results in increased abundance of Air Pollutants] which results in decreased expression of PSMB9 mRNA (PMID 38245732)
- [the compound results in increased abundance of Air Pollutants] which results in increased expression of PSMC3 mRNA (PMID 38245732)
- [the compound results in increased abundance of Air Pollutants] which results in increased expression of PSMF1 mRNA (PMID 38245732)
- [the compound results in increased abundance of Air Pollutants] which results in increased expression of PSPN mRNA (PMID 38245732)
- Decitabine inhibits the reaction [the compound results in decreased expression of PTCH1 mRNA] (PMID 21095227)
- Decitabine inhibits the reaction [the compound results in decreased expression of PTGDS mRNA] (PMID 21095227)
- [the compound results in increased abundance of Air Pollutants] which results in decreased expression of PTGES mRNA (PMID 38245732)
- [the compound results in increased abundance of Air Pollutants] which results in decreased expression of PTGFR mRNA (PMID 38245732)
- [the compound results in increased abundance of Air Pollutants] which results in increased expression of PTHLH mRNA (PMID 38245732)
- [the compound results in increased abundance of Air Pollutants] which results in increased expression of PTOV1 mRNA (PMID 38245732)
- [the compound results in increased abundance of Air Pollutants] which results in increased expression of PUF60 mRNA (PMID 38245732)
- [the compound results in increased abundance of Air Pollutants] which results in decreased expression of PURA mRNA (PMID 38245732)
- [[Coal results in increased abundance of the compound] which results in increased abundance of Air Pollutants] which results in decreased expression of PUS7 mRNA (PMID 26468118)
- [the compound results in increased abundance of Air Pollutants] which results in decreased expression of PYCARD mRNA (PMID 38245732)
- [the compound results in increased abundance of Air Pollutants] which results in decreased expression of QKI mRNA (PMID 38245732)
- [the compound results in increased abundance of Air Pollutants] which results in increased expression of RAB11B mRNA (PMID 38245732)
- [the compound results in increased abundance of Air Pollutants] which results in decreased expression of RAB11FIP5 mRNA (PMID 38245732)
- [the compound results in increased abundance of Air Pollutants] which results in increased expression of RAB36 mRNA (PMID 38245732)
- [the compound results in increased abundance of Air Pollutants] which results in decreased expression of RAB4A mRNA (PMID 38245732)
- [the compound results in increased abundance of Air Pollutants] which results in decreased expression of RAB5A mRNA (PMID 38245732)
- [the compound results in increased abundance of Air Pollutants] which results in increased expression of RABL2A mRNA (PMID 38245732)
- [the compound results in increased abundance of Air Pollutants] which results in increased expression of RABL2B mRNA (PMID 38245732)
- [[Coal results in increased abundance of the compound] which results in increased abundance of Air Pollutants] which results in decreased expression of RABL3 mRNA (PMID 26468118)
- [[Coal results in increased abundance of the compound] which results in increased abundance of Air Pollutants] which results in decreased expression of RAC1 mRNA (PMID 26468118)
- [the compound results in increased abundance of Air Pollutants] which results in increased expression of RALGPS1 mRNA (PMID 38245732)
- [the compound results in increased abundance of Air Pollutants] which results in increased expression of RANBP3 mRNA (PMID 38245732)
- [the compound results in increased abundance of Air Pollutants] which results in decreased expression of RAP1A mRNA (PMID 38245732)
- [the compound results in increased abundance of Air Pollutants] which results in increased expression of RAPGEFL1 mRNA (PMID 38245732)
- [the compound results in increased abundance of Air Pollutants] which results in decreased expression of RARRES1 mRNA (PMID 38245732)
- [the compound results in increased abundance of Air Pollutants] which results in increased expression of RARRES2 mRNA (PMID 38245732)
- [[Coal results in increased abundance of the compound] which results in increased abundance of Air Pollutants] which results in increased expression of RASA3 mRNA (PMID 26468118)
- Decitabine inhibits the reaction [the compound results in decreased expression of RASGRP1 mRNA] (PMID 21095227)
- [the compound results in increased abundance of Air Pollutants] which results in decreased expression of RASSF4 mRNA (PMID 38245732)
- [[Coal results in increased abundance of the compound] which results in increased abundance of Air Pollutants] which results in increased expression of RASSF8 mRNA (PMID 26468118)
- [[Coal results in increased abundance of the compound] which results in increased abundance of Air Pollutants] which results in decreased expression of RBAK mRNA (PMID 26468118)
- [[Coal results in increased abundance of the compound] which results in increased abundance of Air Pollutants] which results in decreased expression of RBBP8 mRNA (PMID 26468118)
- [the compound results in increased abundance of Air Pollutants] which results in decreased expression of RBBP8 mRNA (PMID 38245732)
- [the compound results in increased abundance of Air Pollutants] which results in decreased expression of RBIS mRNA (PMID 38245732)
- [[Coal results in increased abundance of the compound] which results in increased abundance of Air Pollutants] which results in decreased expression of RBKS mRNA (PMID 26468118)
- [the compound results in increased abundance of Air Pollutants] which results in increased expression of RBKS mRNA (PMID 38245732)
- [the compound results in increased abundance of Air Pollutants] which results in increased expression of RBM19 mRNA (PMID 38245732)
- [[Coal results in increased abundance of the compound] which results in increased abundance of Air Pollutants] which results in decreased expression of RBM34 mRNA (PMID 26468118)
- [the compound results in increased abundance of Air Pollutants] which results in increased expression of RBM38 mRNA (PMID 38245732)
- Decitabine inhibits the reaction [the compound results in decreased expression of RBM4 mRNA] (PMID 21095227)
- [the compound results in increased abundance of Air Pollutants] which results in decreased expression of RBM4 mRNA (PMID 38245732)
- [[Coal results in increased abundance of the compound] which results in increased abundance of Air Pollutants] which results in decreased expression of RBM48 mRNA (PMID 26468118)
- [the compound results in increased abundance of Air Pollutants] which results in increased expression of RBM6 mRNA (PMID 38245732)
- [[Coal results in increased abundance of the compound] which results in increased abundance of Air Pollutants] which results in decreased expression of RBM7 mRNA (PMID 26468118)
- [the compound results in increased abundance of Air Pollutants] which results in decreased expression of RCN1 mRNA (PMID 38245732)
- [the compound results in increased abundance of Air Pollutants] which results in decreased expression of RCN2 mRNA (PMID 38245732)
- Decitabine inhibits the reaction [the compound results in decreased expression of REG1B mRNA] (PMID 21095227)
- Selegiline inhibits the reaction [the compound analog affects the localization of RELA protein] (PMID 28108387)
- SIRT4 protein inhibits the reaction [the compound analog affects the localization of RELA protein] (PMID 24603126)
- the compound analog results in increased activity of and affects the localization of RELA protein (PMID 19394402)
- [the compound results in increased abundance of Air Pollutants] which results in increased expression of RELA protein (PMID 38245732)
- [the compound results in increased abundance of Air Pollutants] which results in decreased expression of RETSAT mRNA (PMID 38245732)
- [[Coal results in increased abundance of the compound] which results in increased abundance of Air Pollutants] which results in decreased expression of REV1 mRNA (PMID 26468118)
- [the compound results in increased abundance of Air Pollutants] which results in decreased expression of RFC5 mRNA (PMID 38245732)
- [the compound results in increased abundance of Air Pollutants] which results in increased expression of RFX2 mRNA (PMID 38245732)
- [the compound results in increased abundance of Air Pollutants] which results in increased expression of RFX3 mRNA (PMID 38245732)
- [the compound results in increased abundance of Air Pollutants] which results in decreased expression of RGS10 mRNA (PMID 38245732)
- [the compound results in increased abundance of Air Pollutants] which results in increased expression of RGS22 mRNA (PMID 38245732)
- [the compound results in increased abundance of Air Pollutants] which results in decreased expression of RGS3 mRNA (PMID 38245732)
- [the compound results in increased abundance of Air Pollutants] which results in increased expression of RHBDD2 mRNA (PMID 38245732)
- [the compound results in increased abundance of Air Pollutants] which results in increased expression of RHBDL1 mRNA (PMID 38245732)
- [the compound results in increased abundance of Air Pollutants] which results in decreased expression of RHOF mRNA (PMID 38245732)
- [the compound results in increased abundance of Air Pollutants] which results in increased expression of RHOT2 mRNA (PMID 38245732)
- [the compound results in increased abundance of Air Pollutants] which results in decreased expression of RHPN1 mRNA (PMID 38245732)
- [the compound results in increased abundance of Air Pollutants] which results in increased expression of RIBC1 mRNA (PMID 38245732)
- [the compound results in increased abundance of Air Pollutants] which results in increased expression of RIBC2 mRNA (PMID 38245732)
- [the compound results in increased abundance of Air Pollutants] which results in decreased expression of RIGI mRNA (PMID 38245732)
- [the compound results in increased abundance of Air Pollutants] which results in increased expression of RIIAD1 mRNA (PMID 38245732)
- [[Coal results in increased abundance of the compound] which results in increased abundance of Air Pollutants] which results in decreased expression of RIMOC1 mRNA (PMID 26468118)
- [the compound results in increased abundance of Air Pollutants] which results in decreased expression of RINT1 mRNA (PMID 38245732)
- [the compound results in increased abundance of Air Pollutants] which results in increased expression of RIPOR2 mRNA (PMID 38245732)
- [the compound results in increased abundance of Air Pollutants] which results in increased expression of RN7SK mRNA (PMID 38245732)
- [the compound results in increased abundance of Air Pollutants] which results in decreased expression of RN7SL1 mRNA (PMID 38245732)
- [the compound results in increased abundance of Air Pollutants] which results in decreased expression of RN7SL2 mRNA (PMID 38245732)
- [the compound results in increased abundance of Air Pollutants] which results in increased expression of RNASEH2A mRNA (PMID 38245732)
- [[Coal results in increased abundance of the compound] which results in increased abundance of Air Pollutants] which results in decreased expression of RNF139 mRNA (PMID 26468118)
- [the compound results in increased abundance of Air Pollutants] which results in increased expression of RNF32 mRNA (PMID 38245732)
- [the compound results in increased abundance of Air Pollutants] which results in increased expression of RNH1 mRNA (PMID 38245732)
- [the compound results in increased abundance of Air Pollutants] which results in increased expression of RNPEP mRNA (PMID 38245732)
- [the compound results in increased abundance of Air Pollutants] which results in decreased expression of RNR1 mRNA (PMID 38245732)
- [the compound results in increased abundance of Air Pollutants] which results in decreased expression of RNR2 mRNA (PMID 38245732)
- [[Coal results in increased abundance of the compound] which results in increased abundance of Air Pollutants] which results in decreased expression of RNU5B-1 mRNA (PMID 26468118)
- [the compound results in increased abundance of Air Pollutants] which results in decreased expression of RNY1 mRNA (PMID 38245732)
- [the compound results in increased abundance of Air Pollutants] which results in increased expression of ROPN1B mRNA (PMID 38245732)
- [the compound results in increased abundance of Air Pollutants] which results in increased expression of ROPN1L mRNA (PMID 38245732)
- Decitabine inhibits the reaction [the compound results in decreased expression of RORA mRNA] (PMID 21095227)
- [the compound results in increased abundance of Air Pollutants] which results in increased expression of RP1 mRNA (PMID 38245732)
- [the compound results in increased abundance of Air Pollutants] which results in decreased expression of RPAP2 mRNA (PMID 38245732)
- [the compound results in increased abundance of Air Pollutants] which results in increased expression of RPGR mRNA (PMID 38245732)
- [the compound results in increased abundance of Air Pollutants] which results in increased expression of RPGRIP1L mRNA (PMID 38245732)
- [the compound results in increased abundance of Air Pollutants] which results in decreased expression of RPL14 mRNA (PMID 38245732)
- [[Coal results in increased abundance of the compound] which results in increased abundance of Air Pollutants] which results in decreased expression of RPL17 mRNA (PMID 26468118)
- [the compound results in increased abundance of Air Pollutants] which results in decreased expression of RPL17 mRNA (PMID 38245732)
- [the compound results in increased abundance of Air Pollutants] which results in decreased expression of RPL22L1 mRNA (PMID 38245732)
- [the compound results in increased abundance of Air Pollutants] which results in decreased expression of RPL23 mRNA (PMID 38245732)
- [the compound results in increased abundance of Air Pollutants] which results in decreased expression of RPL24 mRNA (PMID 38245732)
- [the compound results in increased abundance of Air Pollutants] which results in decreased expression of RPL26 mRNA (PMID 38245732)
- [the compound results in increased abundance of Air Pollutants] which results in decreased expression of RPL27 mRNA (PMID 38245732)
- [the compound results in increased abundance of Air Pollutants] which results in decreased expression of RPL27A mRNA (PMID 38245732)
- [the compound results in increased abundance of Air Pollutants] which results in decreased expression of RPL30 mRNA (PMID 38245732)
- [the compound results in increased abundance of Air Pollutants] which results in decreased expression of RPL34 mRNA (PMID 38245732)

Compound: Smoke (MeSH D012906)
